(S)-(+)-alpha-Phellandrene
KEGG compound C11391

[Properties]
- Formula: C10H16
- Exact mass: 136.1252
- Mol weight: 136.23

[Classification]
- Lipids > PR  Prenol lipids > PR01 Isoprenoids > PR0102 C10 isoprenoids (monoterpenes) > PR010209 Menthane monoterpenoids
- Phytochemical compounds > Terpenoids > Monoterpenoids (C10) > Cyclic monoterpenes

[Cross-references]
- CAS: 2243-33-6
- PubChem: 13565
- NIKKAJI: J85.996F
